Crosstalk between Ca2+ signaling and mitochondrial H2O2 is required for rotenone inhibition of mTOR signaling pathway leading to neuronal apoptosis
Crosstalk between Ca2+ signaling and mitochondrial H2O2 is required for rotenone inhibition of mTOR signaling pathway leading to neuronal apoptosis. Chunxiao Liu, et al. Oncotarget. 2016 Feb 16;7(7):7534-7549. PMC4884936, Figure 8

Rotenone-induced [Ca2+]i elevation activates CaMKII, resulting in inhibition of mTOR-mediated S6K1 and 4E-BP1 pathways, which are crucial for cell survival. Rotenone elicits Ca2+-CaMKII-dependent H2O2 overproduction, and reversely rotenone also induces mitochondrial H2O2-dependent [Ca2+]i elevation activating CaMKII, thereby inhibiting mTOR signaling and inducing neuronal apoptosis.
